Pathway figure: Main mechanisms mediated by cannabinoids on angiogenesis, EMT, adhesion, invasion, and metastasis
Paper: Molecular Mechanism of Cannabinoids in Cancer Progression. Cristina Pagano, et al. Int J Mol Sci. 2021 Apr;22(7):3680. PMC8037087, F2
Automatic matches of the figure's words to Homo sapiens gene names (unchecked): SMAD2, SMAD3, ICAM1, CTNNB1, CXCR4, FOS, CDK4, JUNB, JUN, SOX2, CDH1
Automatic matches of the figure's words to Mus musculus gene names (unchecked): Smad2, Smad3, Ctnnb1, Cxcr4, Fos, Cdk4, Junb, Jun, Cdh1

Caption: Schematic representation of the main mechanisms mediated by cannabinoids on angiogenesis, EMT, adhesion, invasion, and metastasis. Cannabinoids through the WNT/catenin pathway reduce the expression of genes implicated in EMT (snail1, twist, slug, and vimentin) and increase the expression of E-cadherin. Cannabinoids reduce angiogenesis and metastasis through release of extracellular vesicles containing miR-29b1 and inhibiting phosphorylation of AKT and expression of MMP2, MMP9, FAK, and VCAM1. Angiogenesis is inhibited by CB2 receptor binding CXCR4 receptor and by expression of TIMP1. Instead, AM251 inhibited adhesion and EMT, not through the CB receptor but via TGF-beta and P38 Map-kinase. Cannabinoids through GPR55 receptor decrease expression of Id-1 (helix-loop-helix transcription factor inhibitor of DNA binding 1) and consequentially of Sox 2 to inhibit angiogenesis and metastasis.
